Candidate Homo sapiens genes, from OCR of the figure and alias matching: AGT, LAT, ATM, BLNK, BIK, TRADD, CYLD, EDAR, IL10, TIRAP, 100187907, CAT, LTA, LTB

Caption: Co-ordinately up-regulated genes of NF-Kappa B signalling pathway in HIV-H. pylori co-infected cells versus control cells. The pathway figure is adapted from Kyoto Encyclopedia of Gene and Genomes. Red highlighted are protein encoded by the co-ordinately upregulated genes in HIV-H. pylori co-infected cells versus control. (A higher resolution / colour version of this figure is available in the electronic copy of the article).
Paper: Helicobacter pylori Reactivates Human Immunodeficiency Virus-1 in Latently Infected Monocytes with Increased Expression of IL-1β and CXCL8. Vidhya Natarajan, et al. Curr Genomics. 2019 Dec;20(8):556-568. PMC7290055, F4
Pathway figure: Co-ordinately up-regulated genes of NF-Kappa B signalling pathway in HIV-H
